Biosynthetic pathway of digoxin in D
Subcellular localization of enzymes involved in the biosynthesis of digoxin in Digitalis lanata. Viviane Zeng, et al. Front Plant Sci. 2026 Feb 27;17(NA). PMC13011968, F1

The biosynthetic pathway of digoxin in D. lanata. Besides cholesterol, campesterol and sitosterol can also serve as substrates for P450scc. P450scc: cytochrome P450 steroid side-chain cleaving enzyme; 3βHSD, 3β-hydroxysteroid dehydrogenase; P5βR2, progesterone-5β-reductase 2. LogP: Experimentally determined octanol-water partition coefficients retrieved from the Human Metabolome Database and literature search (Fornasier et al., 2020; Hansch and Hoekman, 1995; de Pádua et al., 2022). XLogP3: In silico estimated octanol-water partition coefficients (neutral molecular form) computed using XLogP3 3.0 (Cheng et al., 2007). These computational estimates provide relative hydrophobicity comparisons and do not represent experimentally measured values
